KAT5 regulation of lipid droplet disassembly (Human)
Organism: Homo sapiens
Type: Gene Ontology causal activity model
Gene products: CHKA, KAT5, PLIN2, PLIN3, PRKAA1, PRKAA2

Steps, upstream to downstream:
1. protein serine/threonine kinase activity, enabled by PRKAA1 [direct assay: PMID 34077757]
   input: CHKA [PMID 34077757]
   part of: protein localization to lipid droplet (part of cellular response to glucose starvation) [PMID 34077757]
   directly positively regulates (+) step 4 (CHKA protein binding) [direct assay: PMID 34077757]
   is causally upstream of, positive effect (+) step 3 (KAT5 protein-lysine-acetyltransferase activity) [direct assay: PMID 34077757]

2. protein serine/threonine kinase activity, enabled by PRKAA2 [direct assay: PMID 34077757]
   input: CHKA [PMID 34077757]
   part of: protein localization to lipid droplet (part of cellular response to glucose starvation) [PMID 34077757]
   directly positively regulates (+) step 4 (CHKA protein binding) [direct assay: PMID 34077757]
   is causally upstream of, positive effect (+) step 3 (KAT5 protein-lysine-acetyltransferase activity) [direct assay: PMID 34077757]

3. protein-lysine-acetyltransferase activity, enabled by KAT5 [direct assay: PMID 34077757]
   input: CHKA [PMID 34077757]
   part of: cellular response to glucose starvation [PMID 34077757]
   directly negatively regulates (-) step 6 (CHKA protein homodimerization activity) [direct assay: PMID 34077757]
   directly positively regulates (+) step 4 (CHKA protein binding) [direct assay: PMID 34077757]

4. protein binding, enabled by CHKA [direct assay: PMID 34077757]
   input: PLIN3 [PMID 34077757]; PLIN2 [PMID 34077757]
   occurs in: lipid droplet [PMID 34077757]
   part of: cellular response to glucose starvation [PMID 34077757]
   directly positively regulates (+) step 5 (CHKA protein tyrosine kinase activity) [direct assay: PMID 34077757]

5. protein tyrosine kinase activity, enabled by CHKA [direct assay: PMID 34077757]
   input: PLIN2 [PMID 34077757]; PLIN3 [PMID 34077757]
   occurs in: lipid droplet [PMID 34077757]

6. protein homodimerization activity, enabled by CHKA [direct assay: PMID 34077757]
   occurs in: cytosol [PMID 34077757]
   part of: phosphatidylcholine biosynthetic process [PMID 34077757]
   directly positively regulates (+) step 8 (CHKA choline kinase activity) [direct assay: PMID 34077757]; step 7 (CHKA ethanolamine kinase activity) [direct assay: PMID 34077757]

7. ethanolamine kinase activity, enabled by CHKA [direct assay: PMID 19915674]
   occurs in: cytosol [PMID 19915674]
   part of: phosphatidylethanolamine biosynthetic process [PMID 19915674]

8. choline kinase activity, enabled by CHKA [direct assay: PMID 34077757]
   occurs in: cytosol [PMID 34077757]
   part of: phosphatidylcholine biosynthetic process [PMID 34077757]